Dazomet: biotransformation pathway (enviPath, EAWAG-SOIL)

Dazomet was rapidly degraded in soil affording MITC as the major degradation product in amounts up to 52.5% AR in soil after 2 days. 2 potential intermediates along the pathway form dazomet to MITC were identified as the thiazolidine derivatives TDL-S and TDL-SO (max level of 16.9% AR at day 0). MITC is further transformed (DT50 = 7.1 days) to CO2 and incorporated into the bound residues. The mineralization rate reached a maximum level of 37.8 %AR after 51 days, at the end of the incubation. Beside CO2, MITC was also found in the volatile fraction at maximum level of 6.3% AR at day 3. Several other unidentified peaks were found at individual level less than 5%AR Bound residues were found at maximum level of 28% after 51 days.